The sulfur assimilation pathway and the genes encoding the enzymes of the different biosynthetic steps
Global phenotypic and genomic comparison of two Saccharomyces cerevisiae wine strains reveals a novel role of the sulfur assimilation pathway in adaptation at low temperature fermentations. Estéfani García-Ríos, et al. BMC Genomics. 2014;15(1):1059. PMC4265444, F5

The sulfur assimilation pathway and the genes encoding the enzymes of the different biosynthetic steps. The genes in red and green represent up-regulation and down-regulation in strain P5 at low temperature, respectively. Underlined genes mean identical regulation in P24. Heat map shows the expression of the genes of this pathway that were differentially expressed in both strains.

Candidate Homo sapiens genes, from OCR of the figure and alias matching: GPX2, GPX1, MT3
